An enzyme

Reaction
* UDP-alpha-D-galactose + a 1,2-diacyl-sn-glycerol = UDP + a 1,2-diacyl-3-O-(beta-D-galactosyl)-sn-glycerol

Reactions in KEGG
* UDP-alpha-D-galactose + 1,2-Diacyl-sn-glycerol <=> UDP + 1,2-Diacyl-3-beta-D-galactosyl-sn-glycerol (R02691)

Substrates
* UDP-alpha-D-galactose; 1,2-diacyl-sn-glycerol

Products
* UDP; 1,2-diacyl-3-O-(beta-D-galactosyl)-sn-glycerol

Pathways
* Glycerolipid metabolism (map00561)
* Metabolic pathways (map01100)

The enzyme described above: monogalactosyldiacylglycerol synthase
EC 2.4.1.46
Class: Transferases > Glycosyltransferases > Hexosyltransferases
Systematic name: UDP-alpha-D-galactose:1,2-diacyl-sn-glycerol 3-beta-D-galactosyltransferase
Also called: uridine diphosphogalactose-1,2-diacylglycerol galactosyltransferase; UDP-galactose:diacylglycerol galactosyltransferase; MGDG synthase; UDP galactose-1,2-diacylglycerol galactosyltransferase; UDP-galactose-diacylglyceride galactosyltransferase; UDP-galactose:1,2-diacylglycerol 3-beta-D-galactosyltransferase; 1beta-MGDG; 1,2-diacylglycerol 3-beta-galactosyltransferase; UDP-galactose:1,2-diacyl-sn-glycerol 3-beta-D-galactosyltransferase

Comment
* This enzyme adds only one galactosyl group to the diacylglycerol; EC 2.4.1.241, digalactosyldiacylglycerol synthase, adds a galactosyl group to the product of the above reaction. There are three isoforms in Arabidopsis that can be divided into two types, A-type (MGD1) and B-type (MGD2 and MGD3). MGD1 is the isoform responsible for the bulk of monogalactosyldiacylglycerol (MGDG) synthesis in Arabidopsis [4].

Orthologs
* 1,2-diacylglycerol 3-beta-galactosyltransferase (MGD, K03715): Arabidopsis MGDC, MGD1, MGD2

History
* EC 2.4.1.46 created 1972, modified 2003, modified 2005

References
* Veerkamp JH. Biochemical changes in Bifidobacterium bifidum var. pennsylvanicus after cell-wall inhibition. VI. Biosynthesis of the galactosyldiglycerides. Biochim Biophys Acta 348:23-34 (1974) PMID:4838219
* Wenger DA et al. The metabolism of glyceride glycolipids. II. Biosynthesis of monogalactosyl diglyceride from uridine diphosphate galactose and diglyceride in brain. Biochemistry 7:3700-7 (1968) PMID:5681471
* Miege C et al. Biochemical and topological properties of type A MGDG synthase, a spinach chloroplast envelope enzyme catalyzing the synthesis of both prokaryotic and eukaryotic MGDG. Eur J Biochem 265:990-1001 (1999) PMID:10518794
* Benning C and Ohta H. Three enzyme systems for galactoglycerolipid biosynthesis are coordinately regulated in plants. J Biol Chem 280:2397-400 (2005) PMID:15590685
